Summary of the mechanisms involved in the stimulation of brown adipogenesis, mitochondrial biogenesis and energy expenditure by some dietary molecules
Food Ingredients Involved in White-to-Brown Adipose Tissue Conversion and in Calorie Burning. Hamza El Hadi, et al. Front Physiol. 2018;9:1954. PMC6336830, FIGURE 3

Summary of the mechanisms involved in the stimulation of brown adipogenesis, mitochondrial biogenesis and energy expenditure by some dietary molecules. (a) The direct and/ or indirect (via AMPK) activation of SIRT1 induces deacetylation and interaction of key transcription factors promoting brown and beige adipogenesis as PPARα/γ and PRDM16. The PPAR/PRDM16 complex is also able to bind and activate PGC1α, another cofactor specifically expressed in brown and beige adipocytes that stimulates the transcription of several genes involved in thermogenesis and mitochondrial biogenesis. Similarly, AMPK can also directly enhance PGC1α activity by phosphorylation, thus increasing mitochondrial biogenesis. (b) TRPM8 activation in brown adipocytes enhances the expression of thermogenic genes via Ca2+-dependent PKA signaling pathway. (c) Activation TRPV1 receptors in GIT, and consequent stimulation of the vagal afferent pathways leads to activation of neurons within the ventromedial hypothalamus. This mechanism of action induces a cold-independent adrenergic response that mediates brown adipogenesis. The adrenergic stimulation in brown adipocytes can be also promoted by the reduction of degradation of (d) cAMP and (e) norepinephrine through direct inhibition of PDEs and COMT activity, respectively. TRPM8, transient receptor potential cation channel melastatin 8; UCP1, uncoupling protein 1; TRPV1, transient receptor potential vanilloid 1; SNA, sympathetic nerve activity; AMPK, adenosine monophosphate-activated protein kinase, SIRT1, sirtuin-1; PGC-1α, peroxisome proliferator-activated receptor gamma coactivator 1-alpha; COMT, catechol-O-methyl-transferase cAMP; cyclic adenosine monophosphate; PDEs, phosphodiesterases; PUFAs, polyunsaturated fatty acids; Ac, acetyl group; cAMP, cyclic adenosine monophosphate; EE, energy expenditure; PPARα/γ peroxisome proliferator-activated receptor alpha/gamma; PKA, protein kinase A, PRDM16; PR-domain containing 16, (+), stimulation; (–), inhibition; ↑, increase.

Possible Homo sapiens genes, matched automatically to the figure's text: TRPV1, TRPM8, ADRB3, COMT, PPARA, PRDM16, UCP1
